Smoke
Mustela putorius furo, Comparative Toxicogenomics Database, MeSH D012906

Interactions in context:
- [4-(N-methyl-N-nitrosamino)-1-(3-pyridyl)-1-butanone co-treated with Smoke] affects the expression of IGFBP3 mRNA (PMID 17278094)
- [4-(N-methyl-N-nitrosamino)-1-(3-pyridyl)-1-butanone co-treated with Smoke] results in increased expression of IGFBP3 protein (PMID 17278094)
